Curated lipid reactions of one Drosophila melanogaster enzyme (SwissLipids):

1. 1-hexadecanoyl-sn-glycero-3-phosphocholine + (9Z)-hexadecenoyl-CoA => 1-hexadecanoyl-2-(9Z-hexadecenoyl)-sn-glycero-3-phosphocholine + CoA (RHEA:37208)
2. (9Z)-octadecenoyl-CoA + 1-hexadecanoyl-sn-glycero-3-phosphocholine => CoA + 1-hexadecanoyl-2-(9Z-octadecenoyl)-sn-glycero-3-phosphocholine (RHEA:35992)
3. (9Z,12Z)-octadecadienoyl-CoA + 1-hexadecanoyl-sn-glycero-3-phosphocholine => 1-hexadecanoyl-2-(9Z,12Z-octadecadienoyl)-sn-glycero-3-phosphocholine + CoA (RHEA:35996)
4. (5Z,8Z,11Z,14Z)-eicosatetraenoyl-CoA + 1-hexadecanoyl-sn-glycero-3-phosphocholine => CoA + 1-hexadecanoyl-2-(5Z,8Z,11Z,14Z-eicosatetraenoyl)-sn-glycero-3-phosphocholine (RHEA:36000)
5. 1-(9Z-octadecenoyl)-sn-glycero-3-phospho-L-serine + (9Z)-hexadecenoyl-CoA => 1-(9Z-octadecenoyl)-2-(9Z-hexadecenoyl)-sn-glycero-3-phospho-L-serine + CoA (RHEA:37400)

This is nes (Lysophospholipid acyltransferase 5, Q9VVX5), Drosophila melanogaster.